Effects of squalene in the NF-ƙB pathway
Interdependence of Anti-Inflammatory and Antioxidant Properties of Squalene–Implication for Cardiovascular Health. Nurul ‘Izzah Ibrahim, et al. Life (Basel). 2021 Feb;11(2):103. PMC7911491, Figure 3

The effects of squalene in the NF-ƙB pathway. SQ decreases phosphorylated P65-NF-ƙB, which causes a reduction in pro-inflammatory response. (1) Upon stimulation of the LPS that binds to the CD14/TLR4/MD2 receptor complex, TLR4 interacts with MyD88, which aggregates the signal and is subsequently transmits to IRAK (becoming phosphorylated). (2) The phosphorylated IRAK then causes the activation of the transcription factors, NF-κB, via phosphorylation of IκBα by the IKK complex, which triggers its ubiquitination and proteasomal degradation. (3) NFκB is then free to translocate to the nucleus for inducing NF-κB target gene expression. (4) SQ decreases phosphorylated P65-NF-ƙB, which eventually (5) causes a reduction in pro-inflammatory responses, athus decreases the myocardial-related injury. LPS: lipopolysaccharide; MD2: myeloid differentiation factor 2; CD14: cluster of differentiation 14; TLR-4: Toll-like receptor-4; MyD88: myeloid differentiation factor; IRAK: IL-1 receptor kinase; IκK: inhibitor of κB kinase; Iƙβ-α: inhibitor of κB alpha; COX-2: cyclooxygenase-2; TNF- α: tumor necrosis factor-2; IL-1β: interleukin 1β; IL-6: interleukin 6; Ub: ubiquitination; P: phosphorylated. This figure is modified from Shih et al. (2018) [].

Possible Homo sapiens genes, matched automatically to the figure's text: CD14, MYD88, IL1B
